Type: protein
Organism: Homo sapiens

Curated causal relations that act on it:
GATA2 (Endothelial transcription factor GATA-2) increases the expression of [this protein] by transcriptional regulation.
  Evidence (PMID 9305891; Homo sapiens, hypophysis): Pit-1, is necessary but not sufficient to allow basal transcription of the mTSHβ gene.The analysis of the mTSHβ gene described in this report provides evidence for the participation of a zinc finger factor, GATA-2, with a POU homeodomain partner, Pit-1, on a such a composite element.In summary, we have shown the requirement for at least two different classes of transcription factors to regulate mTSHβ gene expression. Both GATA-2 and Pit-1 can bind independently to the P1 region of the promoter, form a heteromeric complex with DNA, and functionally synergize to activate TSHβ promoter activity.

POU1F1 (Pituitary-specific positive transcription factor 1) increases the expression of [this protein] by transcriptional regulation.
  Evidence (PMID 10931853; Homo sapiens, thyroid gland): CBP and Pit-1 acted synergistically in TRH stimulation of the TSH-β promoter. The human TSH-β promoter contains three well defined Pit-1 DNA-binding sites.

TGFB1 (Transforming growth factor beta-1 proprotein) represses the expression of [this protein] by transcriptional regulation.
  Evidence (PMID 14623893; Homo sapiens): TGF-β inhibits thyroid-stimulated hormone (TSH)-induced NIS mRNA and protein levels in a dose-dependent manner. This effect takes place at the transcriptional level, as TGF-β inhibits TSH-induced transcription

Regulated entity: TSHB
Identifier: P01222
Protein name: Thyrotropin subunit beta